A biochemical reaction

Equation:
L-Tryptophan + Pyruvate <=> Indolepyruvate + L-Alanine

Compounds:
- Pyruvate (C00022, C3H4O3)
- L-Alanine (C00041, C3H7NO2)
- L-Tryptophan (C00078, C11H12N2O2)
- Indolepyruvate (C00331, C11H9NO3)

Substrate-product pairs:
- L-Tryptophan / Indolepyruvate (RC00006)
- Pyruvate / L-Alanine (RC00008)

Pathways:
- Tryptophan metabolism (map00380)
- Metabolic pathways (map01100)

The reaction described above: L-tryptophan:pyruvate aminotransferase
KEGG reaction R10180

Enzymes:
- L-tryptophan---pyruvate aminotransferase (EC 2.6.1.99)

Orthologs:
- L-tryptophan---pyruvate aminotransferase (TAA1, K16903): Arabidopsis TAR1, TAA1, TAR2

Cross-references:
- RHEA: 27589
